Pathway: peptidoglycan biosynthesis
Organism: Leuconostoc mesenteroides subsp. mesenteroides (strain ATCC 8293 / DSM 20343 / BCRC 11652 / CCM 1803 / JCM 6124 / NCDO 523 / NBRC 100496 / NCIMB 8023 / NCTC 12954 / NRRL B-1118 / 37Y)

Class: Cell wall biogenesis

Member: D-alanine--D-alanine ligase, gene ddl (LEUM_0264), UniProt Q03ZI1, EC 6.3.2.4
  2 D-alanine + ATP = D-alanyl-D-alanine + ADP + phosphate + H(+) [RHEA:11224]
  Cofactors: Mg(2+), Mn(2+)
  Location: Cytoplasm
  Function: Cell wall formation.
  Evidence for the pathway: by sequence model
Member: Phospho-N-acetylmuramoyl-pentapeptide-transferase, gene mraY (LEUM_1497), UniProt Q03W33, EC 2.7.8.13
  UDP-N-acetyl-alpha-D-muramoyl-L-alanyl-gamma-D-glutamyl-L-lysyl-D-alanyl-D-alanine + di-trans,octa-cis-undecaprenyl phosphate = Mur2Ac(oyl-L-Ala-gamma-D-Glu-L-Lys-D-Ala-D-Ala)-di-trans,octa-cis-undecaprenyl diphosphate + UMP [RHEA:21920]
  Cofactors: Mg(2+)
  Location: Cell membrane; Multi-pass membrane protein
  Function: Catalyzes the initial step of the lipid cycle reactions in the biosynthesis of the cell wall peptidoglycan: transfers peptidoglycan precursor phospho-MurNAc-pentapeptide from UDP-MurNAc-pentapeptide onto the lipid carrier undecaprenyl phosphate, yielding undecaprenyl-pyrophosphoryl-MurNAc-pentapeptide, known as lipid I.
  Evidence for the pathway: by sequence model
Member: UDP-N-acetylenolpyruvoylglucosamine reductase, gene murB (LEUM_1570), UniProt Q03VW0, EC 1.3.1.98
  UDP-N-acetyl-alpha-D-muramate + NADP(+) = UDP-N-acetyl-3-O-(1-carboxyvinyl)-alpha-D-glucosamine + NADPH + H(+) [RHEA:12248]
  Cofactors: FAD
  Location: Cytoplasm
  Function: Cell wall formation.
  Evidence for the pathway: by sequence model
Member: UDP-N-acetylmuramate--L-alanine ligase, gene murC (LEUM_0709), UniProt Q03YA3, EC 6.3.2.8
  UDP-N-acetyl-alpha-D-muramate + L-alanine + ATP = UDP-N-acetyl-alpha-D-muramoyl-L-alanine + ADP + phosphate + H(+) [RHEA:23372]
  Location: Cytoplasm
  Function: Cell wall formation.
  Evidence for the pathway: by sequence model
Member: UDP-N-acetylmuramoylalanine--D-glutamate ligase, gene murD (LEUM_1496), UniProt Q03W34, EC 6.3.2.9
  UDP-N-acetyl-alpha-D-muramoyl-L-alanine + D-glutamate + ATP = UDP-N-acetyl-alpha-D-muramoyl-L-alanyl-D-glutamate + ADP + phosphate + H(+) [RHEA:16429]
  Location: Cytoplasm
  Evidence for the pathway: by sequence model
Member: UDP-N-acetylglucosamine--N-acetylmuramyl-(pentapeptide) pyrophosphoryl-undecaprenol N-acetylglucosamine transferase, gene murG (LEUM_1495), UniProt Q03W35, EC 2.4.1.227
  Mur2Ac(oyl-L-Ala-gamma-D-Glu-L-Lys-D-Ala-D-Ala)-di-trans,octa-cis-undecaprenyl diphosphate + UDP-N-acetyl-alpha-D-glucosamine = beta-D-GlcNAc-(1->4)-Mur2Ac(oyl-L-Ala-gamma-D-Glu-L-Lys-D-Ala-D-Ala)-di-trans,octa-cis-undecaprenyl diphosphate + UDP + H(+) [RHEA:23192]
  Location: Cell membrane; Peripheral membrane protein; Cytoplasmic side
  Function: Cell wall formation. Catalyzes the transfer of a GlcNAc subunit on undecaprenyl-pyrophosphoryl-MurNAc-pentapeptide (lipid intermediate I) to form undecaprenyl-pyrophosphoryl-MurNAc-(pentapeptide)GlcNAc (lipid intermediate II).
  Evidence for the pathway: by sequence model
